ModelSEED biochemistry: EC 3.4.16

22 reactions.

3 H2O + 2 a peptidoglycan dimer (tetrapeptide) <=> 4 D-Alanine + Bactoprenyl diphosphate + a peptidoglycan tetramer with L,D cross-links (L-lys-D-Asn-L-Lys)
  RXN-11349.c, rxn21660; EC 3.4.16.-; MetaCyc RXN-11349; not balanced as written (MI:C:15/H:23/N:5/O:6/R:3|CI:-1)
3 H2O + 2 a peptidoglycan dimer (tetrapeptide) <=> 4 D-Alanine + Bactoprenyl diphosphate + a peptidoglycan tetramer with L,D cross-links (L-lys-D-Asn-L-Lys)
  RXN-11349.e, rxn21661; EC 3.4.16.-; MetaCyc RXN-11349; not balanced as written (MI:C:15/H:23/N:5/O:6/R:3|CI:-1); obsolete duplicate of rxn21660
H2O + S-Methyl GSH <=> Glycine + gamma-L-glutamyl-(S)-methyl-L-cysteine
  unnamed reaction, rxn42150; EC 3.4.16.-; dG'0 -2.5 +/- 0.6 kcal/mol (eQuilibrator); MetaCyc RXN-16202
H2O + OLIGOPEPTIDES <=> Amino-Acids-20 + Peptides
  prolyl carboxypeptidase, rxn18059; EC 3.4.16.2; MetaCyc 3.4.16.2-RXN; also called PCP; aminoacylproline carboxypeptidase; angiotensinase C; carboxypeptidase P; not balanced as written (CPDFORMERROR)
H2O + Lysosomal-PX-Carboxypeptidase-Substrates <=> Amino-Acids-20 + Protein-With-C-Terminal-Pro
  unnamed reaction, rxn45988; EC 3.4.16.2; MetaCyc 3.4.16.2-RXN
H2O + two disacharide linked murein units, pentapeptide crosslinked tetrapeptide (A2pm->D-ala) (middle of chain) <=> D-Alanine + two disacharide linked murein units, tetrapeptide corsslinked tetrapeptide (A2pm->D-ala) (middle of chain)
  murein D,D-carboxypeptidase (murein5px4p) (periplasm), rxn08890; EC 3.4.16.4; BiGG MDDCP1pp; also called murein D,D-carboxypeptidase (murein5px4p)
H2O + three disacharide linked murein units (pentapeptide crosslinked tetrapeptide (A2pm->D-ala) tetrapeptide corsslinked tetrapeptide (A2pm->D-ala)) (middle of chain) <=> D-Alanine + three disacharide linked murein units (tetrapeptide crosslinked tetrapeptide (A2pm->D-ala) & tetrapeptide corsslinked tetrapeptide (A2pm->D-ala)) (middle of chain)
  murein D,D-carboxypeptidase (murein5px4px4p) (periplasm), rxn08891; EC 3.4.16.4; BiGG MDDCP2pp; also called murein D,D-carboxypeptidase (murein5px4px4p)
H2O + two linked disacharide pentapeptide murein units (uncrosslinked, middle of chain) <=> D-Alanine + two linked disacharide pentapeptide and tetrapeptide murein units (uncrosslinked, middle of chain)
  murein D,D-carboxypeptidase (murein5p5p) (periplasm), rxn08892; EC 3.4.16.4; dG'0 -2.1 +/- 0.7 kcal/mol (eQuilibrator); BiGG MDDCP3pp; also called murein D,D-carboxypeptidase (murein5p5p)
H2O + two linked disacharide pentapeptide and tetrapeptide murein units (uncrosslinked, middle of chain) <=> D-Alanine + two linked disacharide tetrapeptide murein units (uncrosslinked, middle of chain)
  murein D,D-carboxypeptidase (murein5p4p) (periplasm), rxn08893; EC 3.4.16.4; dG'0 -2.1 +/- 0.7 kcal/mol (eQuilibrator); BiGG MDDCP4pp; also called murein D,D-carboxypeptidase (murein5p4p)
H2O + two linked disacharide pentapeptide and tripeptide murein units (uncrosslinked, middle of chain) <=> D-Alanine + two linked disacharide tetrapeptide and tripeptide murein units (uncrosslinked, middle of chain)
  murein D,D-carboxypeptidase (murein5p3p) (periplasm), rxn08894; EC 3.4.16.4; dG'0 -2.1 +/- 0.7 kcal/mol (eQuilibrator); BiGG MDDCP5pp; also called murein D,D-carboxypeptidase (murein5p3p)
H2O + NAcMur-Peptide-NAcGlc-Undecaprenols <=> D-Alanine + NAcMur-4Peptide-NAcGlc-Undecaprenols
  DD-carboxypeptidase, rxn18060; EC 3.4.16.4; MetaCyc 3.4.16.4-RXN; also called D-alanine carboxypeptidase; D-alanyl carboxypeptidase; D-alanyl-D-alanine-carboxypeptidase; D-alanyl-D-alanine-cleaving peptidase
H2O + NAcMur-Peptide-NAcGlc-Undecaprenols <=> D-Alanine + NAcMur-4Peptide-NAcGlc-Undecaprenols
  DD-carboxypeptidase, rxn18061; EC 3.4.16.4; MetaCyc 3.4.16.4-RXN; also called D-alanine carboxypeptidase; D-alanyl carboxypeptidase; D-alanyl-D-alanine-carboxypeptidase; D-alanyl-D-alanine-cleaving peptidase; obsolete duplicate of rxn18060
3 H2O + 2 [N-acetylglucosamine-N-acetylmuramoyl-L-alanyl-D-glutamyl-L-lysyl-(Gly5)-D-alanyl-D-alanine]2 diphospho-undecaprenyl <=> 4 D-Alanine + Bactoprenyl diphosphate + N-acetylglucosamine--N-acetylmuramoyl-(tetrapeptide) diphospho-undecaprenol dimer with D,D cross-link (S. aureus)
  RXN-11065.c, rxn21365; EC 3.4.16.4; MetaCyc RXN-11065; not balanced as written (MI:C:9/H:13/N:3/O:4/R:3|CI:-1)
3 H2O + 2 [N-acetylglucosamine-N-acetylmuramoyl-L-alanyl-D-glutamyl-L-lysyl-(Gly5)-D-alanyl-D-alanine]2 diphospho-undecaprenyl <=> 4 D-Alanine + Bactoprenyl diphosphate + N-acetylglucosamine--N-acetylmuramoyl-(tetrapeptide) diphospho-undecaprenol dimer with D,D cross-link (S. aureus)
  RXN-11065.p, rxn21366; EC 3.4.16.4; MetaCyc RXN-11065; not balanced as written (MI:C:9/H:13/N:3/O:4/R:3|CI:-1); obsolete duplicate of rxn21365
2 H2O + [N-acetylglucosamine-N-acetylmuramoyl-L-alanyl-D-glutamyl-L-lysyl-D-alanyl-D-alanine]2 diphospho-undecaprenyl => 2 D-Alanine + Bactoprenyl diphosphate + a peptidoglycan with D,D cross-links (meso-diaminopimelate containing)
  peptidoglycan transpeptidase (Gtam-negative bacteria), rxn21618; EC 3.4.16.4; MetaCyc RXN-11302; not balanced as written (MI:C:193/H:306/N:17/O:56/P:4|CI:-9)
2 H2O + [N-acetylglucosamine-N-acetylmuramoyl-L-alanyl-D-glutamyl-L-lysyl-D-alanyl-D-alanine]2 diphospho-undecaprenyl => 2 D-Alanine + Bactoprenyl diphosphate + a peptidoglycan with D,D cross-links (meso-diaminopimelate containing)
  peptidoglycan transpeptidase (Gtam-negative bacteria), rxn21619; EC 3.4.16.4; MetaCyc RXN-11302; not balanced as written (MI:C:193/H:306/N:17/O:56/P:4|CI:-9); obsolete duplicate of rxn21618
3 H2O + 2 a peptidoglycan dimer (E. faeciums) <=> 4 D-Alanine + Bactoprenyl diphosphate + a peptidoglycan with D,D cross-link (E. faecium)
  RXN-11351.c, rxn21663; EC 3.4.16.4; MetaCyc RXN-11351; not balanced as written (MI:C:9/H:13/N:3/O:4/R:3|CI:-1)
H2O + diacetyl-L-lys-D-ala-D-ala <=> D-Alanine + Nalpha,Nepsilon-diacetyl-lysyl-D-alanine
  unnamed reaction, rxn41270; EC 3.4.16.4; dG'0 -2.1 +/- 0.7 kcal/mol (eQuilibrator); MetaCyc RXN-19249
H2O + Carboxypeptidase-C-Substrates <=> Amino-Acids-20 + Peptides-holder
  unnamed reaction, rxn48290; EC 3.4.16.5; MetaCyc 3.4.16.5-RXN
H2O <=> Basic-Amino-Acids
  carboxypeptidase U, rxn18062; EC 3.4.16.6, 3.4.17.20; MetaCyc 3.4.16.6-RXN, 3.4.17.20-RXN, 3.4.17.22-RXN, CARBOXYPEPTIDASE-B-RXN, CARBOXYPEPTIDASE-H-RXN; also called CPDW-II; KEX1 carboxypeptidase; KEX1 proteinase; KEX1DELTAp; not balanced as written (MI:C:2/H:2/N:1/O:1/R:1)
H2O <=> Basic-Amino-Acids
  KEX1 carboxypeptidase, rxn18063; EC 3.4.16.6, 3.4.17.20; MetaCyc 3.4.16.6-RXN, 3.4.17.20-RXN, 3.4.17.22-RXN, CARBOXYPEPTIDASE-B-RXN, CARBOXYPEPTIDASE-H-RXN; also called CPDW-II; KEX1 proteinase; KEX1DELTAp; Phaseolus proteinase; not balanced as written (MI:C:2/H:2/N:1/O:1/R:1); obsolete duplicate of rxn18062
H2O + Protein-C-terminal-L-Arginine <=> L-Arginine + Peptides-holder
  unnamed reaction, rxn42094; EC 3.4.16.6, 3.4.17.10, 3.4.17.12, 3.4.17.2, 3.4.17.20, 3.4.17.22; MetaCyc 3.4.17.12-RXN